Organism: Homo sapiens

Receptors in cell-cell communication lists:
1. ESR1 (Estrogen receptor): listed by MetaLinksDB; metabolite binding; score 818

Ligand: 16a-Hydroxyestrone